Thermodynamics of the reactions of carboxypeptidase A (EC 3.4.17.1), NIST TECRDB

benzyloxycarbonylglycyl-L-phenylalanine(aq) + H2O(l) = benzyloxycarbonylglycine(aq) + L-phenylalanine(aq)
  Dobry A.; Sturtevant J.M.; J. Biol. Chem.; 195 141 (1952). Method: calorimetry. Buffer: lithium phosphate.
  - ΔH -10.84 kJ/mol, T 298.15 K, pH 6.67
  - ΔH -10.21 kJ/mol, T 298.15 K, pH 6.71
  - ΔH -10.84 kJ/mol, T 298.15 K, pH 7.00
  - ΔH -10.38 kJ/mol, T 298.15 K, pH 7.03
  - ΔH -9.50 kJ/mol, T 298.15 K, pH 7.28
  - ΔH -9.58 kJ/mol, T 298.15 K, pH 7.29
  - ΔH -10.21 kJ/mol, T 298.15 K, pH 7.31
  - ΔH -8.70 kJ/mol, T 298.15 K, pH 7.85
benzyloxycarbonylglycyl-L-leucine(aq) + H2O(l) = benzyloxycarbonylglycine(aq) + L-leucine(aq)
  Sturtevant J.M.; J. Am. Chem. Soc.; 75 2016 (1953). Method: calorimetry. Buffer: sodium phosphate (0.05 mol dm-3).
  - ΔH -8.7 kJ/mol, T 298.15 K, pH 6.46
  - ΔH -8.7 kJ/mol, T 298.15 K, pH 6.77
  - ΔH -8.6 kJ/mol, T 298.15 K, pH 6.81
  - ΔH -9.2 kJ/mol, T 298.15 K, pH 7.24
  - ΔH -9.1 kJ/mol, T 298.15 K, pH 7.44
  - ΔH -8.9 kJ/mol, T 298.15 K, pH 7.45